alpha-mannan degradation locus of Bacteroides thetaiotaomicron (PUL0162)
============================================================

Experimentally studied polysaccharide utilization locus (dbCAN-PUL).
Substrate: alpha-mannan
Direction: degradation
Organism: Bacteroides thetaiotaomicron
Genome: NC_004663.1, 5012915-5035451
Loci: BT_3853-BT_3865
Evidence: mass spectrometry, sequence homology analysis
PMID: 30246424+18996345
CAZyme families: GH92,GH99
Paper: Alpha- and beta-mannan utilization by marine Bacteroidetes. 30246424, Environ Microbiol. 2018 Nov;20(11):4127-4140. doi: 10.1111/1462-2920.14414. Epub 2018 Oct 16.

Marine microscopic algae carry out about half of the global carbon dioxide fixation into organic matter. They provide organic substrates for marine microbes such as members of the Bacteroidetes that degrade algal polysaccharides using carbohydrate-active enzymes (CAZymes). In Bacteroidetes genomes CAZyme encoding genes are mostly grouped in distinct regions termed polysaccharide utilization loci (PULs). While some studies have shown involvement of PULs in the degradation of algal polysaccharides, the specific substrates are for the most part still unknown. We investigated four marine Bacteroidetes isolated from the southern North Sea that harbour putative mannan-specific PULs. These PULs are similarly organized as PULs in human gut Bacteroides that digest alpha- and beta-mannans from yeasts and plants respectively. Using proteomics and defined growth experiments with polysaccharides as sole carbon sources we could show that the investigated marine Bacteroidetes express the predicted functional proteins required for alpha- and beta-mannan degradation. Our data suggest that algal mannans play an as yet unknown important role in the marine carbon cycle, and that biochemical principles established for gut or terrestrial microbes also apply to marine bacteria, even though their PULs are evolutionarily distant.

Genes in order:

BT_RS19455, 1-2574 (+): hypothetical protein
BT_RS19460, 3043-6174 (+): transporter, TC 1.B.14.6.1
BT_RS19465, 6186-8117 (+): RagB/SusD family nutrient uptake outer membrane protein
BT_RS19470, 8146-8841 (+): DUF3823 domain-containing protein
BT_RS19475, 8860-10767 (+): hypothetical protein
BT_RS19480, 10799-13066 (+): CAZyme, GH92
BT_RS19485, 13105-15081 (+): hypothetical protein
BT_RS19490, 15115-16245 (+): DUF4972 domain-containing protein
BT_RS19495, 16272-17414 (+): DUF4972 domain-containing protein
BT_RS19500, 17489-18637 (+): CAZyme, GH99
BT_RS19505, 18718-21093 (+): transporter, TC 9.B.14.1.10
BT_RS19510 (trpS), 21175-22275 (-): tryptophan--tRNA ligase
BT_RS19515, 22512-22537 (+): methyltransferase